Pathway figure: Variable content and enzyme activities associated with the phenylpropanoid metabolism pathway in tobacco-P
Paper: Root Exudates Metabolic Profiling Suggests Distinct Defense Mechanisms Between Resistant and Susceptible Tobacco Cultivars Against Black Shank Disease. Chengsheng Zhang, et al. Front Plant Sci. 2020;11:559775. PMC7511587, Figure 8

Caption: Variable content and enzyme activities associated with the phenylpropanoid metabolism pathway in tobacco-P. nicotianae interaction. The annotation of metabolites was based on comparison of accurate mass to the Scripps database (with 5 PPM of tolerance). The color scale represents the relative compound abundance and enzyme activities; columns represent the four treatments from left to right: non-inoculated Gexin 3 (R), non-inoculated Xiaohuangjin 1025 (S), inoculated Gexin 3 (Ri), and inoculated Xiaohuangjin 1025 (Si). PAL, phenylalanine ammonia-lyase; C4H, cinnamate-4-hydroxylase; 4CL, 4-coumarate-CoA ligase; CoA, coenzyme A. The enzyme activity data were obtained after 3 days of pathogen inoculation.
